One carbon pool by folate in an organism that the file does not name
Subsystem of OptFlux repository model iVW583, a genome-scale metabolic model of an organism that the file does not name. It holds 2 reactions and 2 genes.

reaction | equation | compartment | EC | gene rule | PMID
thymidylate synthase | DUMP + METTHF -> DHF + DTMP | cytoplasm | 2.1.1.45 | Contig435.orf3 | -
5,10-methylenetetrahydrofolate reductase (FADH2) | FADH2 + METTHF -> FAD + MTHF | cytoplasm | 1.7.99.5 | Contig1441.orf3 | -